4 reactions in ModelSEED biochemistry, ordered through shared intermediates.

1. unnamed reaction (rxn41532): 6,7-dihydroxy-3-isocyanochromen-2-one => H+ + (2E)-3-(3,4-dioxocyclohexa-1,5-dien-1-yl)-2-isocyanoprop-2-enoate
2. unnamed reaction (rxn42764): L-Tyrosine + D-Ribulose5-phosphate => H2O + Phosphate + Formaldehyde + H+ + Acetol + (2S)-3-(4-hydroxyphenyl)-2-isocyanopropanoate. EC 4.1.99.24
3. unnamed reaction (rxn44878): O2 + 2-Oxoglutarate + (2S)-3-(4-hydroxyphenyl)-2-isocyanopropanoate => H2O + CO2 + Succinate + (2E)-3-(4-hydroxyphenyl)-2-isocyanoprop-2-enoate. EC 1.14.20.9
4. unnamed reaction (rxn40500): O2 + (2E)-3-(4-hydroxyphenyl)-2-isocyanoprop-2-enoate => H2O + (2E)-3-(3,4-dioxocyclohexa-1,5-dien-1-yl)-2-isocyanoprop-2-enoate

The MetaCyc pathway above is paerucumarin biosynthesis.
Classes: Secondary Metabolite Biosynthesis